Organism: Salmonella typhi

Member: tRNA-cytidine(32) 2-sulfurtransferase, gene ttcA (STY1412), UniProt Q8Z783, EC 2.8.1.-
  cytidine(32) in tRNA + S-sulfanyl-L-cysteinyl-[cysteine desulfurase] + AH2 + ATP => 2-thiocytidine(32) in tRNA + L-cysteinyl-[cysteine desulfurase] + A + AMP + diphosphate + H(+) [RHEA:57048]
  Cofactors: Mg(2+), [4Fe-4S] cluster
  Location: Cytoplasm
  Evidence for the pathway: by sequence model
Member: Sulfur carrier protein TusA, gene tusA (STY4233), UniProt P67101
  Location: Cytoplasm
  Function: Sulfur carrier protein involved in sulfur trafficking in the cell. Part of a sulfur-relay system required for 2-thiolation during synthesis of 2-thiouridine of the modified wobble base 5-methylaminomethyl-2-thiouridine (mnm(5)s(2)U) in tRNA. Interacts with IscS and stimulates its cysteine desulfurase activity. Accepts an activated sulfur from IscS, which is then transferred to TusD, and thus determines the direction of sulfur flow from IscS to 2-thiouridine formation. Also appears to be involved in sulfur transfer for the biosynthesis of molybdopterin.
  Evidence for the pathway: by sequence model

Pathway: tRNA modification in Salmonella typhi.
